Relations of Homo sapiens PFKP in Comparative Toxicogenomics Database, through Pathway Commons
Gene-to-gene relations here were derived automatically, often by joining two papers through a shared chemical. They need not mean that one gene acts on the other.

PFKP has its expression controlled by FGF2 [PMID 37664457]; INS [PMID 28628672]; NAT10 [PMID 35877022]; NOG [PMID 27188386]; PIK3CA [PMID 20453058].
PFKP is affected by 17beta-estradiol [PMID 31614463]; 2,2',4,4'-Tetrabromodiphenyl ether [PMID 31675489]; 2,3,7,8-tetrachlorodibenzodioxine [PMID 20106945, 20819909, 20959002, 21632981, 26159488, 36753968]; 2,4,6-tribromophenol [PMID 31675489]; 2,4-dibromophenyl 2,4,6-tribromophenyl ether [PMID 31675489]; 2-methylcholine [PMID 21179406]; 3,3',5-triiodo-L-thyronine [PMID 15507505]; 3-isobutyl-1-methyl-7H-xanthine [PMID 28628672]; 4,4'-sulfonyldiphenol [PMID 34186270]; Arsenic Trioxide [PMID 25419056]; Cuprizon [PMID 34122009]; FR900359 [PMID 37730182]; Lactic Acid [PMID 30851411]; N(alpha)-methyl-L-tryptophan [PMID 31054353]; N-Nitrosopyrrolidine [PMID 32234424]; O-methyleugenol [PMID 32234424]; Vanadium [PMID 19000753]; Vitamin E [PMID 19244175]; acrylamide [PMID 32763439]; aflatoxin B1 [PMID 20106945, 22100608, 27153756, 30157460, 32234424]; antimycin A [PMID 34642769]; azaspiracid [PMID 28939011]; benzo[a]pyrene [PMID 20106945, 27901495, 32234424]; bis(2-ethylhexyl) phthalate [PMID 31163220]; bisphenol A [PMID 25047013, 28628672, 30816183, 31675489, 37567409].
PFKP is affected by bisphenol F [PMID 28628672]; butan-1-ol [PMID 29432896]; caffeine [PMID 35688186]; chloropicrin [PMID 26352163]; copper(II) chloride [PMID 34921933]; copper(II) sulfate [PMID 19549813]; cyclosporin A [PMID 20106945, 25562108]; cytarabine [PMID 21198554]; deguelin [PMID 34642769]; dexamethasone [PMID 28628672]; diazinon [PMID 22964155]; dioxygen [PMID 20042640, 20880076]; dorsomorphin [PMID 27188386]; doxorubicin [PMID 19915844, 29803840]; endosulfan [PMID 26159488, 36753968]; entinostat [PMID 26272509, 27188386]; ethyl methanesulfonate [PMID 23649840]; fenpyroximate [PMID 34642769]; formaldehyde [PMID 23649840]; fulvestrant [PMID 31601247]; haloperidol [PMID 34122009]; indometacin [PMID 28628672]; ivermectin [PMID 32959892]; mercury dibromide [PMID 26272509, 27188386]; methyl methanesulfonate [PMID 23649840].
PFKP is affected by methylmercury chloride [PMID 23179753, 27188386, 28001369]; nickel atom [PMID 24768652, 25583101]; ochratoxin A [PMID 32835834]; oxaliplatin [PMID 17762391]; panobinostat [PMID 26272509, 27188386]; phenylmercury acetate [PMID 26272509, 27188386]; pyrimidifen [PMID 34642769]; quercetin [PMID 19729006, 21632981]; ribonucleotide; rotenone [PMID 29955902, 34642769]; sarin [PMID 19522546]; scoparone [PMID 37449671]; silicon dioxide [PMID 25895662]; sunitinib [PMID 31533062]; tebufenpyrad [PMID 34642769]; thapsigargin [PMID 22378314]; thimerosal [PMID 27188386]; trichostatin A [PMID 24935251, 26272509, 27188386]; tris(2-butoxyethyl) phosphate [PMID 29024780]; tunicamycin [PMID 22378314]; valproic acid [PMID 19136453, 20546886, 21427059, 23179753, 24383497, 24935251 and 5 more]; vorinostat [PMID 26272509, 27188386].